Scott2024 - Genome-scale metabolic model of Clostridium luticellarii (BioModels MODEL2411260001): Fructose and mannose metabolism
Organism: Clostridium luticellarii
5 reactions and 5 genes.
The model assigns no subsystems; reactions are grouped by the KEGG pathway of their KEGG reaction, so a group may be only a fragment of its pathway.

- D-Mannose 6-phosphate <-> D-Fructose 6-phosphate in the cytosol. Mannose-6-phosphate isomerase (EC 5.3.1.8), encoded by CLJU_RS19425 [PRR86807.1].
- L-Rhamnose <-> L-Rhamnulose in the cytosol. L-rhamnose isomerase (EC 5.3.1.14), encoded by PRR81071.1.
- ATP + L-Rhamnulose -> ADP + H+ + L-Rhamnulose 1-phosphate in the cytosol. Rhamnulokinase (EC 2.7.1.5), encoded by PRR81070.1.
- L-Rhamnulose 1-phosphate <-> Dihydroxyacetone phosphate + L-Lactaldehyde in the cytosol. Rhamnulose-1-phosphate aldolase (EC 4.1.2.19), encoded by PRR81072.1.
- Dihydroxyacetone phosphate <-> Glyceraldehyde 3-phosphate in the cytosol. Triose-phosphate isomerase (EC 5.3.1.1), encoded by CLJU_RS19265 [PRR84695.1].